Pteroylpoly-gamma-glutamate
KEGG compound C03801

[Properties]
  Formula: C24H26N8O9(C5H7NO3)n

[Cross-references]
  PubChem: 6550
